N-(6-Oxo-6H-dibenzo[b,d]pyran-3-yl)maleamic acid
KEGG compound C15466

[Properties]
* Formula: C17H11NO5
* Exact mass: 309.0637
* Mol weight: 309.27

[Cross-references]
* PubChem: 17396463
* ChEBI: 79963
* J-GLOBAL: J2.794.625I
